Pathway figure: Hypothetical mechanisms of the intracellular pathways underlying the results found in this study
Paper: Activation of 5-HT1A Receptors Promotes Retinal Ganglion Cell Function by Inhibiting the cAMP-PKA Pathway to Modulate Presynaptic GABA Release in Chronic Glaucoma. Xujiao Zhou, et al. J Neurosci. 2019 Feb 20;39(8):1484-1504. PMC6381261, F17

Caption: Hypothetical mechanisms of the intracellular pathways underlying the results found in this study. Schematic model showing possible intracellular mechanisms for the neuroprotective effects of 5-HT1A receptor activation. In our study, the mechanism underlying the cAMP-PKA signaling pathway in the glaucoma condition is as follows: adenylate cyclase is activated, which increases cAMP formation and consequently increases PKA-mediated protein phosphorylation, thus reducing fast neurotransmitter GABA release. Activation of the presynaptic 5-HT1A receptor by 8-OH-DPAT inhibits this cascade reaction via the Gi/o protein, increasing GABA release from presynaptic GABAergic amacrine cells. Therefore, the release of GABA can neutralize the activity of excitotoxicity in glaucoma.
